GPR4 (G protein-coupled receptor 4)
Signalling relations curated in SPIKE. Organism: Homo sapiens.

Member of: Rhodopsin-delta (family)